Comparative RNA-seq analysis reveals dys-regulation of major canonical pathways in ERG-inducible LNCaP cell progression model of prostate cancer
Comparative RNA-seq analysis reveals dys-regulation of major canonical pathways in ERG-inducible LNCaP cell progression model of prostate cancer. Parameet Kumar, et al. Oncotarget. 2019 Jul 2;10(42):4290-4306. PMC6611515, F4

Differentially expressed genes obtained by RNA-seq in the ERG-inducible LnTE3 cells were analyzed using IPA. Canonical pathway analysis revealed several significantly deregulated pathways including: (A) Cell Cycle Control of Chromosomal Replication and (B) Estrogen-Mediated S-phase Entry. Majority of the focus molecules are present in the differentially expressed genes. Significantly up-regulated gene are indicated in red and down-regulated genes are in green, and those present within our data set but not significant are shown in grey. Arrows indicate gene products which were found to be oppositely regulated.

Text mining of the figure suggests these Homo sapiens genes: ORC3, DBF4, CDC45, ORC2, CDK4, CDC25A, RBL1
